MNXR120804: reaction in the MetaNetX namespace

Reaction: S-adenosyl-L-homocysteine + mycoside B + H(+) = S-adenosyl-L-methionine + an (alpha-L-rhamnopyranosyl) dimycocerosyl phenol-phthiocerol
Mass and charge balanced.
EC numbers: 2.1.1.M13

The same reaction in each source database:
- MetaCyc RXN-17277: S-adenosyl-L-methionine + an (alpha-L-rhamnopyranosyl) dimycocerosyl phenol-phthiocerol => mycoside B + S-adenosyl-L-homocysteine + H+
